# Bempedoic acid (JAN/USAN/INN)
KEGG drug D10691
Also called: Nexletol (TN)

Properties
* Formula: C19H36O5
* Exact mass: 344.2563
* Mol weight: 344.49

Efficacy
* Antidyslipidemia

Diseases
* Heterozygous familial hypercholesterolemia

Targets
* ACLY (ACL)

Pathways of the targets
* Citrate cycle (TCA cycle) (hsa00020)

Class
* Hypolipidemic agent
* DG01946  Hypolipidemic agent

Classification
* Anatomical Therapeutic Chemical (ATC) classification > C CARDIOVASCULAR SYSTEM > C10 LIPID MODIFYING AGENTS > C10A LIPID MODIFYING AGENTS, PLAIN > C10AX Other lipid modifying agents > C10AX15 Bempedoic acid
* USP drug classification > Cardiovascular Agents > Dyslipidemics, Other > Bempedoic Acid
* Therapeutic category of drugs in Japan > 2  Agents affecting individual organs > 21  Cardiovascular agents > 218  Hyperlipidemia agents > 2189  Others
* Drug groups > Hypolipidemic agent > DG01946  Hypolipidemic agent
* Drug classes > Cardiovascular agent > DG01946  Hypolipidemic agent
* Target-based classification of drugs > Enzymes > Transferases (EC2) > ATP citrate synthase > ACLY (ACL)
* New drug approvals in the USA [br08319.html] > New molecular entities and new therapeutic biological products
* New drug approvals in Europe [br08329.html] > European public assessment reports (EPAR) authorised medicine
* New drug approvals in Japan [br08318.html] > Drugs with new active ingredients
* New drug approvals in the USA, Europe and Japan [br08328.html] > Approval dates by FDA, EMA and PMDA

Comment
* Treatment of dyslipidemia
* Therapeutic category: 2189
* ATC code: C10AX15
* Product: D10691<JP/US>

Cross-references
* CAS: 738606-46-7
* PubChem: 254741652
